Target: SEPHS1
Organism: Homo sapiens
Identifier: P49903
Protein name: Zincore component SEPHS1

Regulation collected from pathway and interaction resources:
- MYC (Myc proto-oncogene protein) activates SEPHS1 [SPIKE; PMID 17093053]
- FOXP3 (Forkhead box protein P3) regulates transcription of SEPHS1 [HTRIdb; PMID 20554955]
- Transcription factors without a cited paper, each regulates transcription of SEPHS1: E2F1 [PAZAR, RegNetwork, TRED, DoRothEA confidence A]
- Binding partners, no direction known: CRMP1 [HPRD, SPIKE; PMID 16169070]; ERG28 [HPRD, SPIKE; PMID 16169070]; GBP2 [HPRD, SPIKE; PMID 16169070]; IGSF21 [HPRD, SPIKE; PMID 16169070, 17145710]; QRICH1 [HINT, HuRI, IntAct; PMID 33961781, 25416956, 32296183]; SAT1 [HPRD, SPIKE; PMID 16169070]; SEPHS1 [HINT, HPRD, HuRI, IntAct; PMID 19477186, 16189514, 21516116, 25416956, 32296183]; SLC35F6 [HPRD, SPIKE; PMID 16169070]; SPACA9 [HPRD, SPIKE; PMID 16169070]; UNC119 [HPRD, SPIKE; PMID 16169070]; ZBTB25 [HuRI, IntAct; PMID 21516116, 25416956, 32296183]

Intercellular roles and location: intracellular, plasma membrane, transmembrane